Pathway figure: Hypergravity down-regulates c-fos gene expression via ROCK/Rho-GTP and the PI3K signaling pathway in murine ATDC5 chondroprogenitor cells
Paper: Hypergravity down-regulates c-fos gene expression via ROCK/Rho-GTP and the PI3K signaling pathway in murine ATDC5 chondroprogenitor cells. Jeonghyun Kim, et al. PLoS One. 2017;12(9):e0185394. PMC5617206, F4
Candidate Homo sapiens genes, from OCR of the figure and alias matching: AKT1, AKT2, AKT3, FOS, ROCK1, ROCK2, PIK3CA, PIK3CB, PIK3CD, PIK3CG, PIK3R3, PIK3R4, PIK3R5, PIK3R6, PIK3R1, PIK3R2, RHO, RHOD, RHOA, RHOB, RHOC, ACTA1, ACTA2, ACTB, ACTC1, ACTG1, ACTG2

Caption: . Schematic diagram of signaling pathways involved in c-fos expression in cells under hypergravity.
